# ktrA to ktrB operon

Organism: Bacillus subtilis 168
Source: SubtiWiki

Genes in order:
1. ktrA (BSU_31090): high affinity potassium channel KtrA-KtrB, peripheric membrane component
2. ktrB (BSU_31100): high affinity potassium channel KtrA-KtrB, integral membrane subunit

Termination/antitermination: c-di-AMP Riboswitch
